Ortholog: Alphapartitivirus coat protein
KEGG ortholog K27036
Symbol: s2gp1
